# IL-36 receptor-IL-36B complex

Organism: Homo sapiens
Source: CORUM
Cell line: mammary epithelial cell line, NCI/ADR-RES
Purification: function-based confidence
Reference: PMID 14734551

IL-1RRP2 (IL1RL2) is the receptor for IL-1F8 (IL36B), IL-1RAcP (IL1RAP) is the coreceptor. IL36B signaling begins with IL-36B binding directly to IL-1RRP2 (IL1RL2), and binding induces the formation of a higher affinity binding complex containing the receptor IL-1RRP2 (IL1RL2) and the coreceptor IL-1RAcP (IL1RAP).

Subunits (3):
- IL1RAP (interleukin 1 receptor accessory protein): Interleukin-1 receptor accessory protein
- IL36B (interleukin 36 beta): Interleukin-36 beta
- IL36R (interleukin 36 receptor): Interleukin-1 receptor-like 2

Synonyms: IL1RAP-IL1RL2-IL36B complex; IL-1F8-IL-1Rrp2-IL-1RAcP complex
Functions: immune response; cytokine-mediated signaling pathway; response to cytokine; regulation of inflammatory response; positive regulation of NF-kappaB transcription factor activity
Drugs: Spesolimab (BI 655130; MAB92) is a humanized, recombinant IgG1 antibody which binds to interleukin-36 receptor (IL1RL2) to block IL-36 ligand (alpha (IL36A), beta (IL36B) and gamma (IL36G))-mediated signaling and inflammatory cytokine production in primary human keratinocytes and dermal fibroblasts. Spesolimab (BI 655130; MAB92) is highly specific towards human IL1RL2 and does not cross react to murine IL-36R (28726542; 35679693). Binding of anakinra to IL1RAP is only indirect.
